L-serine biosynthesis in Halalkalibacterium halodurans (strain ATCC BAA-125 / DSM 18197 / FERM 7344 / JCM 9153 / C-125) (Bacillus halodurans)

Class: Amino-acid biosynthesis

Sub-pathway: L-serine from 3-phospho-D-glycerate
Step 2 of 3: Phosphoserine aminotransferase, gene serC (BH1188), UniProt Q9KDM4, EC 2.6.1.52
  O-phospho-L-serine + 2-oxoglutarate = 3-phosphooxypyruvate + L-glutamate [RHEA:14329]
  4-(phosphooxy)-L-threonine + 2-oxoglutarate = (R)-3-hydroxy-2-oxo-4-phosphooxybutanoate + L-glutamate [RHEA:16573]
  Cofactors: pyridoxal 5'-phosphate
  Location: Cytoplasm
  Evidence for the pathway: by sequence model
